Organism: Mus musculus
Assembly: Heterodimer

Components:
1. Calcr (Calcitonin receptor, UniProt Q60755), 1 copy
2. Ramp1 (Receptor activity-modifying protein 1, UniProt Q9WTJ5), 1 copy

Ligands: Amylin (Amy, P12968-PRO_0000004113)
Evidence: biological system reconstruction evidence based on inference from background scientific knowledge used in manual assertion (ECO:0005547)
References: PMID 35324283

Complex: Amylin receptor 1 complex
Complex Portal accession: CPX-3235
Also called: Amylin receptor AMY1, CALCR/RAMP1; AMY1 complex

A transmembrane, G-protein-coupled signalling receptor complex that serves as receptor for amylin polypeptide (Amy). Amylin is produced in beta-islet cells of the pancreas. It is implicated in selective inhibition of insulin-stimulated glucose utilization and glycogen deposition in muscle, gastric emptying, gastric acid secretion, postprandial glucagon secretion and food intake and aids weight loss. CALCR only acts as amylin receptor when bound by RAMP proteins. In the absence of RAMP proteins, CALCR functions as calcitonin receptor. Unlike the calcitonin receptor-like receptors (CPX-3149, CPX-3150, CPX-3151), the calcitonin receptor can migrate to the plasma membrane without guidance from RAMP proteins.

Gene Ontology: adenylate cyclase-activating G-protein coupled receptor signaling pathway (GO:0007189); amylin receptor complex 1 (GO:0150056); amylin binding (GO:0097645); amylin receptor 1 signaling pathway (GO:0150059); amylin receptor activity (GO:0097643)